Flavin-dependent halogenase armH1 (gene ARMH1, UniProt G3FLZ7, HMDBP12742)

Organism: Armillaria mellea
EC: 1.14.19.-
Specific function: Flavin-dependent halogenase involved in the biosynthesis of melleolides, a range of antifungal and phytotoxic polyketide derivatives composed of an orsellinic acid (OA) moiety esterified to various sesquiterpene alcohols. The halogenase catalyzes the transfer of a single chlorine atom to the melleolide backbone, resulting in a 6'-chloromelleolide product. The enzyme acts on free substrate and does not depend on carrier-protein-dependent acceptor molecules.
Domains: Trp_halogenase (PF04820)

Associated metabolites
Chlorine atom

Gene Ontology
Molecular function: monooxygenase activity

References
PMID 21376582, PMID 23864890, PMID 26952552, PMID 27592257, PMID 29614282, PMID 31488037, PMID 25746621, PMID 31746694, PMID 26655762, PMID 21802058